Reaction: a reduced factor 420 + NADP(+) = an oxidized factor 420 + NADPH
Not balanced or not checked.

The same reaction in each source database:
- MetaCyc: a reduced factor 420 + NADP+ <=> an oxidized factor 420 + NADPH + H+
- ModelSEED: NADP + Reduced-Factor-F420 = NADPH + 2 H+ + Oxidized-Factor-F420

Names: 8-hydroxy-5-deazaflavin:NADPH oxidoreductase
EC numbers: 1.5.1.40 (8-hydroxy-5-deazaflavin:NADPH oxidoreductase)
Source identifiers: MetaCyc RXN-12450, ModelSEED rxn48291
MetaNetX MNXR117562
